Type: chemical
Organism: Homo sapiens

Targets:
1. [this chemical] down-regulates the activity of DRD2 by chemical inhibition. PMID 7576010
2. [this chemical] down-regulates the activity of DRD3 by chemical inhibition. PMID 7576010

Regulator: 3-phenanthryl hydrogen sulfate
Identifier: CHEBI:37459